# AT1G06360, delta-9 desaturase-like 5 protein (Arabidopsis thaliana)

Lipid-related gene in the LIPID MAPS Proteome Database (LMP010125). Gene ID 837147. UniProt Q9LMI3.

Synonyms: T2D23.6; T2D23_6
Alternate names: delta-9 desaturase-like 5 protein
EC Number: 1.14.19.-
Cofactor: Name=Fe cation; Xref=ChEBI:CHEBI:24875; Evidence={ECO:0000250};
Pathway: Lipid metabolism; polyunsaturated fatty acid biosynthesis.
Similarity: Belongs to the fatty acid desaturase family. {ECO:0000305}.
Subcellular Location: Endoplasmic reticulum membrane {ECO:0000250}; Multi-pass membrane protein {ECO:0000250}.
BioCyc pathways: glycolipid desaturation
GO function: oxidoreductase activity, acting on paired donors, with oxidation of a pair of donors resulting in the reduction of molecular oxygen to two molecules of water (IEA)
GO process: unsaturated fatty acid biosynthetic process (IEA)
GO component: endoplasmic reticulum (IEA); integral component of membrane (IEA)
Domains: Fatty acid desaturase, type 1; Fatty acid desaturase, type 1, core